Candidate Homo sapiens genes, from OCR of the figure and alias matching: FAS, DGAT1, DGAT2

Caption: (A) Illustration of TAG synthesis and lipid droplets (LDs) formation from free fatty acids (FAs). Free FAs enter the cells through passive diffusion and fatty acid transporters and are activated into the form of acyl-CoA with the help of acyl-CoA synthetase. After further modification by related enzymes, acyl-CoA eventually forms TAG and LDs in the presence of DGAT1 and DGAT2. (B) The adipogenesis pathway shows the last step of lipogenesis involving enzymes DGAT1/2. TAG synthesis and LD formation are normal when DGAT1/2 are functioning properly. (C) Inhibition of DGAT1 and DGAT 2 using small-molecule inhibitors T863 and PF-06424439, respectively, to deplete cellular LDs. When DGAT1/2 are inhibited, TAG synthesis and LD formation are reduced, leading to increased free FAs. ER endoplasmic reticulum, DGAT diglyceride acyltransferase.
Paper: Assessing fatty acid-induced lipotoxicity and its therapeutic potential in glioblastoma using stimulated Raman microscopy. Yuhao Yuan, et al. Sci Rep. 2021;11:7422. PMC8016949, F1
Pathway figure: Assessing fatty acid-induced lipotoxicity and its therapeutic potential in glioblastoma using stimulated Raman microscopy
